MNXR198065: (2E,6E)-farnesyl-diphosphate diphosphate-lyase (bicyclogermacrene-forming)

Reaction: diphosphate (MNXM11) + bicyclogermacrene (MNXM1364126) = (2E,6E)-farnesyl diphosphate (MNXM1363833)
Mass and charge balanced.
EC numbers: 4.2.3.100 (bicyclogermacrene synthase)

The same reaction in each source database:
- KEGG R09900 ((2E,6E)-farnesyl-diphosphate diphosphate-lyase (bicyclogermacrene-forming)): trans,trans-Farnesyl diphosphate <=> Bicyclogermacrene + Diphosphate
- Rhea 31999: (2E,6E)-farnesyl diphosphate = bicyclogermacrene + diphosphate
- ModelSEED rxn16738 ((2E,6E)-farnesyl-diphosphate diphosphate-lyase (bicyclogermacrene-forming); R09900; bicyclogermacrene synthase): Farnesyldiphosphate = PPi + H+ + Bicyclogermacrene
